MNXR108421: pregnenolone,NADPH-hemoprotein reductase:oxygen oxidoreductase (21-hydroxylating)

Reaction: [Reduced NADPH---hemoprotein reductase] + pregnenolone + O2 = [Oxidized NADPH---hemoprotein reductase] + 21-hydroxypregnenolone + H2O
Not balanced or not checked.
Compounds:
- [Reduced NADPH---hemoprotein reductase] (MNXM728239; keggC:C03024)
- pregnenolone (MNXM735193; chebi:16581), C21H32O2, charge 0, SMILES CC(=O)[C@H]1CC[C@H]2[C@@H]3CC=C4C[C@@H](O)CC[C@]4(C)[C@H]3CC[C@]12C
- O2 (MNXM735438; chebi:15379), O2, charge 0, SMILES O=O
- [Oxidized NADPH---hemoprotein reductase] (MNXM729103; keggC:C03161)
- 21-hydroxypregnenolone (MNXM735991; chebi:28043), C21H32O3, charge 0, SMILES C[C@]12CC[C@H]3[C@@H](CC=C4C[C@@H](O)CC[C@@]43C)[C@@H]1CC[C@@H]2C(=O)CO
- H2O (WATER; mnx:WATER), H2O, charge 0, SMILES [H]O[H]
EC numbers: 1.14.14.16 (steroid 21-monooxygenase)

The same reaction in each source database:
- KEGG R03784 (pregnenolone,NADPH-hemoprotein reductase:oxygen oxidoreductase (21-hydroxylating)): Pregnenolone + [Reduced NADPH---hemoprotein reductase] + Oxygen <=> 21-Hydroxypregnenolone + [Oxidized NADPH---hemoprotein reductase] + H2O
